Compound: Oxygen (part 5 of 8)
KEGG compound C00007

Reactions:
  (+)-epi-Isozizaene + 2 Reduced [2Fe-2S] ferredoxin + 2 H+ + Oxygen <=> (5R)-Albaflavenol + 2 Oxidized [2Fe-2S] ferredoxin + H2O (R08853, EC 1.14.15.39, 1.14.13.106)
  (5R)-Albaflavenol + 2 Reduced [2Fe-2S] ferredoxin + 2 H+ + Oxygen <=> Albaflavenone + 2 Oxidized [2Fe-2S] ferredoxin + 2 H2O (R08854, EC 1.14.15.39, 1.14.13.106)
  2-Hydroxyethylphosphonate + Oxygen <=> Hydroxymethylphosphonate + Formate (R08864, EC 1.13.11.72)
  8'-apo-beta-Carotenol + Oxygen <=> 14'-apo-beta-Carotenal + 7-Hydroxy-6-methylhepta-3,5-dienal (R08889, EC 1.13.11.67)
  Paromamine + Oxygen <=> 6'-Dehydro-6'-oxoparomamine + Hydrogen peroxide (R08896, EC 1.1.3.43)
  6'''-Deamino-6'''-hydroxyneomycin C + Oxygen <=> 6'''-Deamino-6'''-oxoneomycin C + Hydrogen peroxide (R08902, EC 1.1.3.44)
  4-(gamma-L-Glutamylamino)butanoyl-[acp] + Reduced FMN + Oxygen <=> 4-(gamma-L-Glutamylamino)-(2S)-2-hydroxybutanoyl-[acp] + FMN + H2O (R08908, EC 1.14.14.13)
  2 Flaviolin + 2 Reduced ferredoxin + 2 H+ + Oxygen <=> 3,3'-Biflaviolin + 2 Oxidized ferredoxin + 2 H2O (R08912, EC 1.14.19.69, 1.14.21.7)
  2 Flaviolin + 2 Reduced ferredoxin + 2 H+ + Oxygen <=> 3,8'-Biflaviolin + 2 Oxidized ferredoxin + 2 H2O (R08913, EC 1.14.19.69, 1.14.21.7)
  2 3,4-Dihydroxy-L-phenylalanine + Oxygen <=> 2 3-(3,4-Dihydroxyphenyl)pyruvate + 2 Ammonia (R08920, EC 1.13.12.15)
  Pheophorbide a + 2 Reduced ferredoxin + 2 H+ + Oxygen <=> Red chlorophyll catabolite + 2 Oxidized ferredoxin (R08921, EC 1.14.15.17)
  Sophoraflavanone B + [Reduced NADPH---hemoprotein reductase] + Oxygen <=> Leachianone G + [Oxidized NADPH---hemoprotein reductase] + H2O (R08922, EC 1.14.14.142, 1.14.13.103)
  Pulegone + [Reduced NADPH---hemoprotein reductase] + Oxygen <=> (+)-Menthofuran + [Oxidized NADPH---hemoprotein reductase] + 2 H2O (R08923, EC 1.14.14.143, 1.14.13.104)
  (-)-Menthone + NADPH + H+ + Oxygen <=> (4R,7S)-7-Isopropyl-4-methyloxepan-2-one + NADP+ + H2O (R08925, EC 1.14.13.105)
  Pregnenolone + NADPH + H+ + Oxygen <=> 7alpha-Hydroxypregnenolone + NADP+ + H2O (R08943, EC 1.14.14.29)
  11-Deoxycorticosterone + 3 Reduced adrenal ferredoxin + 3 Oxygen <=> Aldosterone + 3 Oxidized adrenal ferredoxin + 4 H2O (R08949, EC 1.14.15.4)
  Dehydroepiandrosterone + Oxygen + [Reduced NADPH---hemoprotein reductase] <=> 7alpha-Hydroxydehydroepiandrosterone + [Oxidized NADPH---hemoprotein reductase] + H2O (R08961, EC 1.14.14.23)
  2 5,6-Dihydroxyindole-2-carboxylate + Oxygen <=> 2 5,6-Indolequinone-2-carboxylic acid + 2 H2O (R08965, EC 1.14.18.-)
  DIBOA-glucoside + 2-Oxoglutarate + Oxygen <=> TRIBOA-glucoside + Succinate + CO2 (R08972, EC 1.14.11.59)
  Demethylsuberosin + [Reduced NADPH---hemoprotein reductase] + Oxygen <=> Marmesin + [Oxidized NADPH---hemoprotein reductase] + H2O (R08997, EC 1.14.14.66)
  Psoralen + NADPH + Oxygen + H+ <=> Bergaptol + NADP+ + H2O (R08998, EC 1.14.13.-)
  Psoralen + NADPH + Oxygen + H+ <=> Xanthotoxol + NADP+ + H2O (R08999, EC 1.14.14.-)
  (+)-Columbianetin + [Reduced NADPH---hemoprotein reductase] + Oxygen <=> Angelicin + [Oxidized NADPH---hemoprotein reductase] + Acetone + 2 H2O (R09002, EC 1.14.14.148, 1.14.13.115)
  Geranylhydroquinone + [Reduced NADPH---hemoprotein reductase] + Oxygen <=> 3''-Hydroxy-geranylhydroquinone + [Oxidized NADPH---hemoprotein reductase] + H2O (R09042, EC 1.14.14.174, 1.14.13.116)
  N1-Acetylspermidine + Oxygen + H2O <=> Putrescine + 3-Acetamidopropanal + Hydrogen peroxide (R09074, EC 1.5.3.13, 1.5.3.17)
  N8-Acetylspermidine + Oxygen + H2O <=> 1,3-Diaminopropane + N4-Acetylaminobutanal + Hydrogen peroxide (R09075, EC 1.5.3.15)
  Spermine + Oxygen + H2O <=> Spermidine + 3-Aminopropanal + Hydrogen peroxide (R09076, EC 1.5.3.16, 1.5.3.17)
  Spermidine + Oxygen + H2O <=> Putrescine + 3-Aminopropanal + Hydrogen peroxide (R09077, EC 1.5.3.17)
  Reduced FMN + Oxygen <=> Dimethylbenzimidazole + D-Erythrose 4-phosphate + H2O (R09083, EC 1.13.11.79)
  Geranylgeraniol + [Reduced NADPH---hemoprotein reductase] + Oxygen <=> Plaunotol + [Oxidized NADPH---hemoprotein reductase] + H2O (R09122, EC 1.14.14.146, 1.14.13.110)
  2,5-Dihydroxypyridine + Oxygen <=> N-Formylmaleamic acid (R09125, EC 1.13.11.9)
  1,2,3,4-Tetrachlorobenzene + Oxygen + NADH + H+ <=> cis-Chlorobenzene dihydrodiol + NAD+ (R09130, EC 1.14.12.-)
  1,2,3,4-Tetrachlorobenzene + Oxygen + NADPH + H+ <=> cis-Chlorobenzene dihydrodiol + NADP+ (R09131, EC 1.14.12.-)
  Tetrachlorocatechol + Oxygen <=> Tetrachloro-cis,cis-muconate (R09134, EC 1.13.11.1)
  Trichloroethene + NADH + H+ + Oxygen <=> TCE epoxide + NAD+ + H2O (R09141, EC 1.14.13.25, 1.14.13.-)
  1,1,1-Trichloroethane + NADH + H+ + Oxygen <=> Trichloroethanol + NAD+ + H2O (R09148, EC 1.14.13.25)
  Trichloroethene + Oxygen + H2O + NADH + H+ <=> Glyoxylate + 3 Hydrochloric acid + NAD+ (R09151, EC 1.14.12.11)
  Trichloroethene + Oxygen + 2 H2O + NADH + H+ <=> 2 Formate + 3 Hydrochloric acid + NAD+ (R09152, EC 1.14.12.11)
  Chloroethane + Oxygen + Reduced acceptor <=> Acetaldehyde + Hydrochloric acid + Acceptor + H2O (R09156, EC 1.14.99.39, 1.13.12.-)
  Benzo[a]pyrene + Oxygen + NADH + H+ <=> Benzo[a]pyrene-cis-9,10-dihydrodiol + NAD+ (R09159, EC 1.14.12.12)
  Benzo[a]pyrene + Oxygen + NADH + H+ <=> Benzo[a]pyrene-cis-7,8-dihydrodiol + NAD+ (R09160, EC 1.14.12.-)
  Pyrene + Oxygen <=> cis-4,5-Dihydroxy-4,5-dihydropyrene (R09161, EC 1.14.-.-)
  4,5-Dihydroxypyrene + Oxygen <=> Phenanthrene-4,5-dicarboxylate (R09163, EC 1.13.11.-)
  Phenanthrene-4-carboxylate + Oxygen + NADH + H+ <=> cis-3,4-Phenanthrenedihydrodiol-4-carboxylate + NAD+ (R09165, EC 1.14.12.-)
  Pyrene + Oxygen <=> Pyrene-4,5-oxide + H2O (R09167, EC 1.14.-.-)
  Pyrene + Oxygen <=> Pyrene-1,2-oxide + H2O (R09169, EC 1.14.-.-)
  1-Hydroxypyrene + Oxygen <=> 1-Hydroxypyrene-6,7-oxide + H2O (R09171, EC 1.14.-.-)
  1-Hydroxypyrene + Oxygen <=> 1-Hydroxypyrene-7,8-oxide + H2O (R09174, EC 1.14.-.-)
  1-Methoxypyrene + Oxygen <=> 1-Methoxypyrene-6,7-oxide + H2O (R09178, EC 1.14.-.-)
  Benzo[a]pyrene-cis-7,8-dihydrodiol + Oxygen <=> cis-4-(7-Hydroxtpyren-8-yl)-2-oxobut-3-enoate (R09182)
  9,10-Dihydroxybenzo[a]pyrene + Oxygen <=> cis-4-(8-Hydroxypyren-7-yl)-2-oxobut-3-enoate (R09184, EC 1.13.11.-)
  6-Methylpretetramide + 2 NADPH + 2 H+ + 2 Oxygen <=> 4-Keto-anhydrotetracycline + 2 NADP+ + 2 H2O (R09190, EC 1.14.13.232, 1.14.13.233)
  5a,11a-Dehydrotetracycline + NADPH + H+ + Oxygen <=> 5a,11a-Dehydrooxytetracycline + NADP+ + H2O (R09198, EC 1.14.13.234)
  2,4-Dichlorotoluene + NADH + Oxygen + H+ <=> 4,6-Dichloro-3-methyl-cis-1,2-dihydroxycyclohexa-3,5-diene + NAD+ (R09201, EC 1.14.12.-)
  Benzo[a]pyrene + Oxygen + NADH + H+ <=> Benzo[a]pyrene-cis-4,5-dihydrodiol + NAD+ (R09204, EC 1.14.12.-)
  4,5-Dihydroxybenzo[a]pyrene + Oxygen <=> 4,5-Chrysenedicarboxylate (R09206, EC 1.13.11.-)
  Benzo[a]pyrene + NADH + H+ + Oxygen <=> Benzo[a]pyrene-cis-11,12-dihydrodiol + NAD+ (R09209, EC 1.14.12.-)
  Benzo[a]pyrene + Oxygen <=> Benzo[a]pyrene-11,12-epoxide (R09210, EC 1.14.-.-)
  4,6-Dichloro-3-methylcatechol + Oxygen <=> 3,5-Dichloro-2-methylmuconate (R09214, EC 1.13.11.-)
  Phthalate + Oxygen + NADH + H+ <=> Phthalate 3,4-cis-dihydrodiol + NAD+ (R09227, EC 1.14.12.-)
  2,4-Dinitrotoluene + NADH + Oxygen + H+ <=> 4-Methyl-5-nitrocatechol + NAD+ + Nitrite (R09233, EC 1.14.12.24)
  4-Methyl-5-nitrocatechol + NADPH + Oxygen + H+ <=> 2-Hydroxy-5-methylquinone + NADP+ + Nitrite + H2O (R09234, EC 1.14.13.210)
  2,4,5-Trihydroxytoluene + Oxygen <=> cis,cis-2,4-Dihydroxy-5-methyl-6-oxo-2,4-hexadienoate (R09237, EC 1.13.11.-)
  3-O-Methylgallate + Oxygen <=> 4-Carboxy-2-hydroxy-6-methoxy-6-oxohexa-2,4-dienoate (R09272, EC 1.13.11.8, 1.13.11.-)
  5,5'-Dehydrodivanillate + Oxygen + NADPH + H+ <=> 2,2',3-Trihydroxy-3'-methoxy-5,5'-dicarboxybiphenyl + NADP+ + H2O + Formaldehyde (R09275)
  2,2',3-Trihydroxy-3'-methoxy-5,5'-dicarboxybiphenyl + Oxygen <=> 4-[2-(5-Carboxy-2-hydroxy-3-methoxyphenyl)-2-oxoethylidene]-2-hydroxy-2-pentenedioate (R09276)
  Dihydrokalafungin dihydroquinone form + Reduced FMN + Oxygen <=> DHKred-OH + FMN + H2O (R09313, EC 1.14.14.-)
  6-Deoxydihydrokalafungin + Reduced FMN + Oxygen <=> Dihydrokalafungin + FMN + H2O (R09314, EC 1.14.14.-)
  Deoxynogalonate + Oxygen <=> Nogalonate + H2O (R09327, EC 1.13.12.22)
  Aclacinomycin N + Oxygen <=> Aclacinomycin A + Hydrogen peroxide (R09334, EC 1.1.3.45)
  Aclacinomycin A + Oxygen <=> Aclacinomycin Y + Hydrogen peroxide (R09335, EC 1.3.3.14)
  15-Demethoxy-epsilon-rhodomycin + Oxygen + 2 Glutathione <=> beta-Rhodomycin + CO2 + H2O + Glutathione disulfide (R09338)
  Premithramycin B + NADPH + H+ + Oxygen <=> Mithramycin DK + NADP+ + CO2 (R09353, EC 1.14.13.-)
  L-Arginine + 2-Oxoglutarate + Oxygen <=> beta-Hydroxyarginine + Succinate + CO2 (R09363, EC 1.14.11.41)
  (S)-Limonene + NADH + H+ + Oxygen <=> (4S)-Limonene-1,2-epoxide + NAD+ + H2O (R09385, EC 1.14.13.107)
  (S)-Limonene + NADPH + Oxygen + H+ <=> (4S)-Limonene-1,2-epoxide + NADP+ + H2O (R09389, EC 1.14.13.107)
  (1R,4S)-1-Hydroxy-2-oxolimonene + NADPH + Oxygen + H+ <=> (4S)-7-Hydroxy-4-isopropenyl-7-methyl-2-oxo-oxepanone + NADP+ + H2O (R09390, EC 1.14.13.105)
  (R)-Limonene + NADPH + Oxygen + H+ <=> Limonene-1,2-epoxide + NADP+ + H2O (R09393, EC 1.14.13.107)
  Codeine + 2-Oxoglutarate + Oxygen <=> Morphine + Formaldehyde + Succinate + CO2 (R09402, EC 1.14.11.32)
  L-Isoleucine + 2 Oxygen + 2 [Reduced NADPH---hemoprotein reductase] <=> (E)-2-Methylbutanal oxime + 2 [Oxidized NADPH---hemoprotein reductase] + CO2 + 3 H2O (R09403, EC 1.14.14.39)
  Aflatoxin B1 + Oxygen + NADPH + H+ <=> Aflatoxin Q1 + H2O + NADP+ (R09404, EC 1.14.14.1, 1.14.14.-)
  Aflatoxin B1 + Oxygen + NADPH + H+ <=> Aflatoxin M1 + H2O + NADP+ (R09405, EC 1.14.14.1)
  Aflatoxin M1 + Oxygen + NADPH + H+ <=> Aflatoxin-M1-8,9-epoxide + H2O + NADP+ (R09406, EC 1.14.14.1)
  Aflatoxin B1 + Oxygen + NADPH + H+ <=> Aflatoxin B1-endo-8,9-epoxide + H2O + NADP+ (R09407, EC 1.14.14.1)
  Aflatoxin B1 + Oxygen + NADPH + H+ <=> Aflatoxin B1-exo-8,9-epoxide + H2O + NADP+ (R09408, EC 1.14.14.1, 1.14.14.-)
  7,12-Dimethylbenz[a]anthracene + Oxygen + NADPH + H+ <=> 1a,11b-Dihydro-4,9-dimethylbenz[a]anthra[3,4-b]oxirene + H2O + NADP+ (R09416, EC 1.14.14.1)
  trans-3,4-Dihydro-3,4-dihydroxy-7,12-dimethylbenz[a]anthracene + Oxygen + NADPH + H+ <=> (1aalpha,2beta,3alpha,11calpha)-1a,2,3,11c-Tetrahydro-6,11-dimethylbenzo[6,7]phenanthro[3,4-b]oxirene-2,3-diol + H2O + NADP+ (R09418, EC 1.14.14.1)
  4-(N-Nitrosomethylamino)-1-(3-pyridyl)-1-butanone + Oxygen + NADPH + H+ <=> 4-[(Hydroxymethyl)nitrosoamino]-1-(3-pyridinyl)-1-butanone + H2O + NADP+ (R09421, EC 1.14.14.1, 1.14.14.-)
  4-(N-Nitrosomethylamino)-1-(3-pyridyl)-1-butanone + Oxygen + NADPH + H+ <=> 4-Hydroxy-4-(methylnitrosoamino)-1-(3-pyridinyl)-1-butanone + H2O + NADP+ (R09423, EC 1.14.14.1, 1.14.14.-)
  4-(Methylnitrosamino)-1-(3-pyridyl)-1-butanol + Oxygen + NADPH + H+ <=> 1-(Methylnitrosoamino)-4-(3-pyridinyl)-1,4-butanediol + H2O + NADP+ (R09424, EC 1.14.14.1, 1.14.14.-)
  4-(Methylnitrosamino)-1-(3-pyridyl)-1-butanol + Oxygen + NADPH + H+ <=> alpha-[3-[(Hydroxymethyl)nitrosoamino]propyl]-3-pyridinemethanol + H2O + NADP+ (R09425, EC 1.14.14.1, 1.14.14.-)
  7,12-Dimethylbenz[a]anthracene + Oxygen + NADPH + H+ <=> 7-Hydroxymethyl-12-methylbenz[a]anthracene + H2O + NADP+ (R09441, EC 1.14.14.-)
  7,12-Dimethylbenz[a]anthracene + Oxygen + NADPH + H+ <=> 7,12-Dimethylbenz[a]anthracene 5,6-oxide + H2O + NADP+ (R09442, EC 1.14.14.1)
  Hexadecanoic acid + [Reduced NADPH---hemoprotein reductase] + Oxygen <=> 16-Hydroxypalmitate + [Oxidized NADPH---hemoprotein reductase] + H2O (R09451, EC 1.14.14.80, 1.14.-.-)
  (9Z)-Octadecenoic acid + [Reduced NADPH---hemoprotein reductase] + Oxygen <=> 18-Hydroxyoleate + [Oxidized NADPH---hemoprotein reductase] + H2O (R09452, EC 1.14.14.80, 1.14.-.-)
  9,10-Epoxystearate + NADPH + Oxygen + H+ <=> 9,10-Epoxy-18-hydroxystearate + NADP+ + H2O (R09453, EC 1.14.-.-)
  Docosanoic acid + NADPH + Oxygen + H+ <=> 22-Hydroxydocosanoate + NADP+ + H2O (R09454, EC 1.14.-.-)
  16-Hydroxypalmitate + NADPH + Oxygen + H+ <=> 10,16-Dihydroxyhexadecanoic acid + NADP+ + H2O (R09460, EC 1.14.-.-)
  9,10-Dihydroxystearate + NADPH + Oxygen + H+ <=> 9,10,18-Trihydroxystearate + NADP+ + H2O (R09461, EC 1.14.-.-)
  6-Hydroxy-3-succinoylpyridine + 2 NADH + 2 H+ + Oxygen <=> 2,5-Dihydroxypyridine + Succinate semialdehyde + 2 NAD+ + H2O (R09472, EC 1.14.13.163)
  2 Menaquinol + Oxygen + n H+ <=> 2 Menaquinone + 2 H2O + n H+ (R09492, EC 7.1.1.5)
  N6-(L-1,3-Dicarboxypropyl)-L-lysine + H2O + Oxygen <=> L-2-Aminoadipate 6-semialdehyde + L-Glutamate + Hydrogen peroxide (R09495, EC 1.5.3.18)
  2 H2O + 2 Plastoquinone + 4 hn <=> Oxygen + 2 Plastoquinol (R09503, EC 1.10.3.9)
  2 Ubiquinol + Oxygen <=> 2 Ubiquinone + 2 H2O (R09504, EC 1.10.3.11)
  Protein N6,N6-dimethyl-L-lysine + 2-Oxoglutarate + Oxygen <=> Protein N6-methyl-L-lysine + Succinate + Formaldehyde + CO2 (R09510, EC 1.14.11.27, 1.14.11.65)
  Protein N6-methyl-L-lysine + 2-Oxoglutarate + Oxygen <=> Protein lysine + Succinate + Formaldehyde + CO2 (R09511, EC 1.14.11.27, 1.14.11.65)
  Carbazole + NADPH + H+ + Oxygen <=> 2'-Aminobiphenyl-2,3-diol + NADP+ (R09512, EC 1.14.12.22)
  Methanesulfonic acid + NADH + H+ + Oxygen <=> Formaldehyde + NAD+ + Sulfite + H2O (R09513, EC 1.14.13.111)
  Urate + NADH + H+ + Oxygen <=> 5-Hydroxyisourate + NAD+ + H2O (R09514, EC 1.14.13.113)
  Calcitriol + 2 Reduced adrenal ferredoxin + 2 H+ + Oxygen <=> Calcitetrol + 2 Oxidized adrenal ferredoxin + H2O (R09515, EC 1.14.15.16)
  Calcidiol + 2 Reduced adrenal ferredoxin + 2 H+ + Oxygen <=> Secalciferol + 2 Oxidized adrenal ferredoxin + H2O (R09516, EC 1.14.15.16)
  Anthranilate + FADH2 + Oxygen <=> 3-Hydroxyanthranilate + FAD + H2O (R09517, EC 1.14.14.8)
  Methane + Hydroquinone + Oxygen <=> Methanol + Quinone + H2O (R09518, EC 1.14.18.3)
  Ammonia + Reduced acceptor + Oxygen <=> Hydroxylamine + Acceptor + H2O (R09519, EC 1.14.99.39)
  Germacra-1(10),4,11(13)-trien-12-ol + 2 [Reduced NADPH---hemoprotein reductase] + 2 Oxygen <=> Germacrene A acid + 2 [Oxidized NADPH---hemoprotein reductase] + 3 H2O (R09548, EC 1.14.14.95, 1.1.1.314)
  (+)-Germacrene A + [Reduced NADPH---hemoprotein reductase] + Oxygen <=> Germacra-1(10),4,11(13)-trien-12-ol + [Oxidized NADPH---hemoprotein reductase] + H2O (R09549, EC 1.14.14.95, 1.14.13.123)
  Benzoyl-CoA + NADPH + H+ + Oxygen <=> 2,3-Epoxy-2,3-dihydrobenzoyl-CoA + NADP+ + H2O (R09555, EC 1.14.13.208)
  7-Chloro-L-tryptophan + Oxygen <=> 2-Imino-3-(7-chloroindol-3-yl)propanoate + Hydrogen peroxide (R09560, EC 1.4.3.23)
  Farnesylcysteine + Oxygen + H2O <=> 2-trans,6-trans-Farnesal + L-Cysteine + Hydrogen peroxide (R09562, EC 1.8.3.5, 1.8.3.6)
  Gallate + Oxygen <=> (1E)-4-Oxobut-1-ene-1,2,4-tricarboxylate (R09565, EC 1.13.11.57, 1.13.11.8)
  4 2-Imino-3-(7-chloroindol-3-yl)propanoate + Oxygen <=> 2 3,4-Bis(7-chloroindol-3-yl)pyrrole-2,5-dicarboxylate + 2 Ammonia + 2 H2O (R09566, EC 1.21.98.2)
  3,4-Bis(7-chloroindol-3-yl)pyrrole-2,5-dicarboxylate + 4 Oxygen + 4 NADH + 4 H+ <=> Dichloroarcyriaflavin A + 2 CO2 + 6 H2O + 4 NAD+ (R09567, EC 1.13.12.17)
  L-Tryptophan + FADH2 + Cl- + Oxygen + H+ <=> 7-Chloro-L-tryptophan + FAD + 2 H2O (R09570, EC 1.14.19.9)
  Dinoflagellate luciferin + Oxygen <=> Oxidized dinoflagellate luciferin + H2O + hn (R09571, EC 1.13.12.18)
  L-Proline + 2-Oxoglutarate + Oxygen <=> cis-3-Hydroxy-L-proline + Succinate + CO2 (R09572, EC 1.14.11.28)
  5-Epiaristolochene + 2 [Reduced NADPH---hemoprotein reductase] + 2 Oxygen <=> Capsidiol + 2 [Oxidized NADPH---hemoprotein reductase] + 2 H2O (R09573, EC 1.14.14.149, 1.14.13.119)
  Germacrene A acid + [Reduced NADPH---hemoprotein reductase] + Oxygen <=> Costunolide + [Oxidized NADPH---hemoprotein reductase] + 2 H2O (R09575, EC 1.14.14.150, 1.14.13.120)
  Vetispiradiene + [Reduced NADPH---hemoprotein reductase] + Oxygen <=> Solavetivol + [Oxidized NADPH---hemoprotein reductase] + H2O (R09576, EC 1.14.14.151, 1.14.13.121)
  Solavetivol + [Reduced NADPH---hemoprotein reductase] + Oxygen <=> Solavetivone + [Oxidized NADPH---hemoprotein reductase] + 2 H2O (R09577, EC 1.14.14.151, 1.14.13.121)
  L-Phenylalanine + 2 Oxygen + 2 [Reduced NADPH---hemoprotein reductase] <=> (E)-Phenylacetaldoxime + 2 [Oxidized NADPH---hemoprotein reductase] + CO2 + 3 H2O (R09578, EC 1.14.14.40)
  L-Phenylalanine + Oxygen + [Reduced NADPH---hemoprotein reductase] <=> N-Hydroxy-L-phenylalanine + [Oxidized NADPH---hemoprotein reductase] + H2O (R09579, EC 1.14.14.40)
  N-Hydroxy-L-phenylalanine + Oxygen + [Reduced NADPH---hemoprotein reductase] <=> N,N-Dihydroxy-L-phenylalanine + [Oxidized NADPH---hemoprotein reductase] + H2O (R09580, EC 1.14.14.40)
  L-Tryptophan + [Reduced NADPH---hemoprotein reductase] + Oxygen <=> N-Hydroxy-L-tryptophan + [Oxidized NADPH---hemoprotein reductase] + H2O (R09583, EC 1.14.14.156, 1.14.13.125)
  N-Hydroxy-L-tryptophan + [Reduced NADPH---hemoprotein reductase] + Oxygen <=> N,N-Dihydroxy-L-tryptophan + [Oxidized NADPH---hemoprotein reductase] + H2O (R09584, EC 1.14.14.156, 1.14.13.125)
  Pyrrole-2-carboxylate + NADH + H+ + Oxygen <=> 5-Hydroxypyrrole-2-carboxylate + NAD+ + H2O (R09586, EC 1.14.13.130)
  Progesterone + 2 Reduced [2Fe-2S] ferredoxin + Oxygen <=> 15beta-Hydroxyprogesterone + 2 Oxidized [2Fe-2S] ferredoxin + H2O (R09587, EC 1.14.15.8)
  all-trans-8'-Apo-beta-carotenal + Oxygen <=> Retinal + (2E,4E,6E)-2,6-Dimethylocta-2,4,6-trienedial (R09601, EC 1.13.11.75)
  Pratensein + [Reduced NADPH---hemoprotein reductase] + Oxygen <=> 5-Hydroxypseudobaptigenin + [Oxidized NADPH---hemoprotein reductase] + 2 H2O (R09602, EC 1.14.19.63, 1.14.21.8)
  Zeaxanthin + 2 Oxygen <=> Crocetin dialdehyde + 2 (3S)-3-Hydroxycyclocitral (R09603, EC 1.13.11.84)
  beta-Amyrin + [Reduced NADPH---hemoprotein reductase] + Oxygen <=> 24-Hydroxy-beta-amyrin + [Oxidized NADPH---hemoprotein reductase] + H2O (R09604, EC 1.14.14.134)
  Sophoradiol + [Reduced NADPH---hemoprotein reductase] + Oxygen <=> Soyasapogenol B + [Oxidized NADPH---hemoprotein reductase] + H2O (R09605, EC 1.14.14.134)
  4,4'-Diapolycopene + 4 Reduced acceptor + 4 Oxygen <=> 4,4'-Diapolycopenedial + 4 Acceptor + 6 H2O (R09671, EC 1.14.99.44)
  9-cis-Epoxycarotenoid + Oxygen <=> Xanthoxin + 12'-apo-Carotenal (R09682, EC 1.13.11.51)
  4,4'-Diaponeurosporene + 2 Reduced acceptor + 2 Oxygen <=> 4,4'-Diaponeurosporen-4-al + 2 Acceptor + 3 H2O (R09727, EC 1.14.99.44)
  4,4'-Diaponeurosporen-4-al + Reduced acceptor + Oxygen <=> 4,4'-Diaponeurosporenic acid + Acceptor + H2O (R09728, EC 1.2.99.-)
  beta-Carotene + 4 Reduced ferredoxin + 2 H+ + 2 Oxygen <=> Zeaxanthin + 4 Oxidized ferredoxin + 2 H2O (R09747, EC 1.14.15.24)
  Torulene + Oxygen <=> 4'-Apo-beta,psi-caroten-4'-al + 3-Methyl-2-butenal (R09782, EC 1.13.11.59)
  2-Oxoglutarate + Oxygen <=> Ethylene + 3 CO2 + H2O (R09784, EC 1.13.12.19)
  L-Arginine + 2-Oxoglutarate + Oxygen <=> L-Glutamate 5-semialdehyde + Guanidine + Succinate + CO2 (R09785, EC 1.14.20.7)
  Dimethyl sulfide + Oxygen + NADH + H+ <=> Methanethiol + Formaldehyde + NAD+ + H2O (R09786, EC 1.14.13.131)
  Nitrilotriacetic acid + Reduced FMN + Oxygen <=> Iminodiacetate + Glyoxylate + FMN + H2O (R09798, EC 1.14.14.10)
  Prosolanapyrone II + Oxygen <=> Prosolanapyrone III + Hydrogen peroxide (R09807, EC 1.1.3.42)
  (9Z,12Z,15Z)-Octadecatrienoic acid + Oxygen <=> (9R,10E,12Z,15Z)-9-Hydroperoxyoctadeca-10,12,15-trienoate (R09810, EC 1.13.11.61)
  Linoleate + Oxygen <=> (8E,10R,12Z)-10-Hydroperoxy-8,12-octadecadienoate (R09811, EC 1.13.11.62)
  Pentalenene + 2 Reduced ferredoxin + 2 H+ + Oxygen <=> Pentalen-13-ol + 2 Oxidized ferredoxin + H2O (R09812, EC 1.14.15.32, 1.14.13.133)
  Pentalen-13-ol + 2 Reduced ferredoxin + 2 H+ + Oxygen <=> Pentalen-13-al + 2 Oxidized ferredoxin + 2 H2O (R09813, EC 1.14.15.32, 1.14.13.133)
  Pentalenene + 4 Reduced ferredoxin + 4 H+ + 2 Oxygen <=> Pentalen-13-al + 4 Oxidized ferredoxin + 3 H2O (R09814, EC 1.14.15.32)
  beta-Amyrin + [Reduced NADPH---hemoprotein reductase] + Oxygen <=> 11alpha-Hydroxy-beta-amyrin + H2O + [Oxidized NADPH---hemoprotein reductase] (R09815, EC 1.14.14.152, 1.14.13.134)
  11alpha-Hydroxy-beta-amyrin + [Reduced NADPH---hemoprotein reductase] + Oxygen <=> 11-Oxo-beta-amyrin + 2 H2O + [Oxidized NADPH---hemoprotein reductase] (R09816, EC 1.14.14.152, 1.14.13.134)
  beta-Amyrin + 2 [Reduced NADPH---hemoprotein reductase] + 2 Oxygen <=> 11-Oxo-beta-amyrin + 3 H2O + 2 [Oxidized NADPH---hemoprotein reductase] (R09817, EC 1.14.14.152, 1.14.13.134)
  1-Hydroxy-2-naphthoate + NADPH + H+ + Oxygen <=> Naphthalene-1,2-diol + NADP+ + H2O + CO2 (R09818, EC 1.14.13.135)
  3-Hydroxy-9,10-secoandrosta-1,3,5(10)-triene-9,17-dione + Reduced FMN + Oxygen <=> 3,4-Dihydroxy-9,10-secoandrosta-1,3,5(10)-triene-9,17-dione + FMN + H2O (R09819, EC 1.14.14.12)
  Phenylacetyl-CoA + Oxygen + NADPH + H+ <=> 2-(1,2-Epoxy-1,2-dihydrophenyl)acetyl-CoA + H2O + NADP+ (R09838, EC 1.14.13.149)
  Cholest-4-en-3-one + 2 Reduced ferredoxin + 2 H+ + Oxygen <=> (25S)-26-Hydroxycholest-4-en-3-one + 2 Oxidized ferredoxin + H2O (R09859, EC 1.14.15.29)
  Androsta-1,4-diene-3,17-dione + 2 Reduced ferredoxin + 2 H+ + Oxygen <=> 9alpha-Hydroxyandrosta-1,4-diene-3,17-dione + 2 Oxidized ferredoxin + H2O (R09860, EC 1.14.15.30)
  ent-Isokaurene + Oxygen + [Reduced NADPH---hemoprotein reductase] <=> ent-2alpha-Hydroxyisokaurene + H2O + [Oxidized NADPH---hemoprotein reductase] (R09861, EC 1.14.14.76, 1.14.13.143)
  9beta-Pimara-7,15-diene + Oxygen + [Reduced NADPH---hemoprotein reductase] <=> 9beta-Pimara-7,15-dien-19-ol + [Oxidized NADPH---hemoprotein reductase] + H2O (R09862, EC 1.14.14.111, 1.14.13.144)
  9beta-Pimara-7,15-dien-19-ol + Oxygen + [Reduced NADPH---hemoprotein reductase] <=> 9beta-Pimara-7,15-dien-19-al + [Oxidized NADPH---hemoprotein reductase] + 2 H2O (R09863, EC 1.14.14.111, 1.14.13.144)
  9beta-Pimara-7,15-dien-19-al + Oxygen + [Reduced NADPH---hemoprotein reductase] <=> 9beta-Pimara-7,15-dien-19-oate + [Oxidized NADPH---hemoprotein reductase] + H2O (R09864, EC 1.14.14.111)
  9beta-Pimara-7,15-diene + 3 Oxygen + 3 [Reduced NADPH---hemoprotein reductase] <=> 9beta-Pimara-7,15-dien-19-oate + 3 [Oxidized NADPH---hemoprotein reductase] + 4 H2O (R09865, EC 1.14.14.111)
  ent-Cassa-12,15-diene + Oxygen + [Reduced NADPH---hemoprotein reductase] <=> ent-11beta-Hydroxycassa-12,15-diene + [Oxidized NADPH---hemoprotein reductase] + H2O (R09866, EC 1.14.14.112, 1.14.13.145)
  Taxa-4(20),11(12)-dien-5alpha-acetoxy-10beta-ol + Oxygen + NADPH + H+ <=> 10beta,14beta-Dihydroxytaxa-4(20),11-dien-5alpha-yl acetate + NADP+ + H2O (R09867, EC 1.14.13.146)
  Taxusin + [Reduced NADPH---hemoprotein reductase] + Oxygen <=> 7beta-Hydroxytaxusin + [Oxidized NADPH---hemoprotein reductase] + H2O (R09868, EC 1.14.14.182, 1.14.13.147)
  Stemod-13(17)-ene + 3 Oxygen + 3 [Reduced NADPH---hemoprotein reductase] <=> syn-Stemoden-19-oate + 3 [Oxidized NADPH---hemoprotein reductase] + 4 H2O (R09921, EC 1.14.14.111, 1.14.13.144)
  (+)-Linalool + [Reduced NADPH---hemoprotein reductase] + Oxygen <=> (6E)-8-Hydroxylinalool + [Oxidized NADPH---hemoprotein reductase] + H2O (R09922, EC 1.14.14.84)
  (-)-Linalool + [Reduced NADPH---hemoprotein reductase] + Oxygen <=> (6E)-8-Hydroxylinalool + [Oxidized NADPH---hemoprotein reductase] + H2O (R09923, EC 1.14.14.84)
  (6E)-8-Hydroxylinalool + [Reduced NADPH---hemoprotein reductase] + Oxygen <=> (6E)-8-Oxolinalool + [Oxidized NADPH---hemoprotein reductase] + 2 H2O (R09924, EC 1.14.14.84)
  Linalool + 2 [Reduced NADPH---hemoprotein reductase] + 2 Oxygen <=> (6E)-8-Oxolinalool + 2 [Oxidized NADPH---hemoprotein reductase] + 3 H2O (R09925, EC 1.14.14.84)
  Humulene + Oxygen + [Reduced NADPH---hemoprotein reductase] <=> 10-Hydroxy-alpha-humulene + [Oxidized NADPH---hemoprotein reductase] + H2O (R09934, EC 1.14.14.113, 1.14.13.150)
  (+)-Sabinene + NADPH + H+ + Oxygen <=> (+)-cis-Sabinol + NADP+ + H2O (R09935, EC 1.14.13.153)
  Uracil + Reduced FMN + Oxygen <=> (Z)-3-Ureidoacrylate peracid + FMN (R09936, EC 1.14.99.46)
  Thymine + Reduced FMN + Oxygen <=> (Z)-2-Methylureidoacrylate peracid + FMN (R09937, EC 1.14.99.46)
  2,3-Epoxymenaquinone + Gla protein + H2O <=> Menaquinol + Gla protein precursor + CO2 + Oxygen (R09991, EC 4.1.1.90)
  2 Nitric oxide <=> Nitrogen + Oxygen (R09996)
  Amorpha-4,11-diene + Oxygen + [Reduced NADPH---hemoprotein reductase] <=> Artemisinic alcohol + [Oxidized NADPH---hemoprotein reductase] + H2O (R10023, EC 1.14.14.114, 1.14.13.158)
  Artemisinic alcohol + Oxygen + [Reduced NADPH---hemoprotein reductase] <=> Artemisinic aldehyde + [Oxidized NADPH---hemoprotein reductase] + 2 H2O (R10024, EC 1.14.14.114, 1.14.13.158)
  Artemisinic aldehyde + Oxygen + [Reduced NADPH---hemoprotein reductase] <=> Artemisinate + [Oxidized NADPH---hemoprotein reductase] + H2O (R10025, EC 1.14.14.114, 1.14.13.158)
  Amorpha-4,11-diene + 3 Oxygen + 3 [Reduced NADPH---hemoprotein reductase] <=> Artemisinate + 3 [Oxidized NADPH---hemoprotein reductase] + 4 H2O (R10026, EC 1.14.14.114, 1.14.13.158)
  L-Isoleucine + Oxygen + [Reduced NADPH---hemoprotein reductase] <=> N-Hydroxy-L-isoleucine + [Oxidized NADPH---hemoprotein reductase] + H2O (R10027, EC 1.14.14.38, 1.14.14.39)
  N-Hydroxy-L-isoleucine + Oxygen + [Reduced NADPH---hemoprotein reductase] <=> N,N-Dihydroxy-L-isoleucine + [Oxidized NADPH---hemoprotein reductase] + H2O (R10028, EC 1.14.14.38, 1.14.14.39)
  L-Valine + Oxygen + [Reduced NADPH---hemoprotein reductase] <=> N-Hydroxy-L-valine + [Oxidized NADPH---hemoprotein reductase] + H2O (R10031, EC 1.14.14.38, 1.14.14.39)
  N-Hydroxy-L-valine + Oxygen + [Reduced NADPH---hemoprotein reductase] <=> N,N-Dihydroxy-L-valine + [Oxidized NADPH---hemoprotein reductase] + H2O (R10032, EC 1.14.14.38, 1.14.14.39)
  (Z)-2-Methylbutanal oxime + NADPH + H+ + Oxygen <=> (2R)-2-Hydroxy-2-methylbutanenitrile + NADP+ + 2 H2O (R10036)
  (Z)-2-Methylpropanal oxime + NADPH + H+ + Oxygen <=> Acetone cyanohydrin + NADP+ + 2 H2O (R10038)
  Benzene + Oxygen + NADH + H+ <=> Phenol + NAD+ + H2O (R10042, EC 1.14.13.244)
  Phenol + Oxygen + NADH + H+ <=> Catechol + NAD+ + H2O (R10043, EC 1.14.13.244)
  [(1R)-2,2,3-Trimethyl-5-oxocyclopent-3-enyl]acetyl-CoA + Oxygen + NADPH + H+ <=> [(2R)-3,3,4-Trimethyl-6-oxo-3,6-dihydro-1H-pyran-2-yl]acetyl-CoA + NADP+ + H2O (R10044, EC 1.14.13.160)
  (+)-Camphor + NADPH + H+ + Oxygen <=> (+)-6-exo-Hydroxycamphor + NADP+ + H2O (R10045, EC 1.14.13.161)
  (+)-Camphor + Reduced putidaredoxin + Oxygen <=> (+)-6-endo-Hydroxycamphor + Oxidized putidaredoxin + H2O (R10047, EC 1.14.15.10)
  L-Gulono-1,4-lactone + Oxygen <=> Ascorbate + Hydrogen peroxide (R10053, EC 1.1.3.8)
  Protein N6,N6-dimethyl-L-lysine + 2 2-Oxoglutarate + 2 Oxygen <=> Protein lysine + 2 Succinate + 2 Formaldehyde + 2 CO2 (R10056, EC 1.14.11.27, 1.14.11.65)
  4,4-Dimethyl-5alpha-cholest-7-en-3beta-ol + 6 Ferrocytochrome b5 + 3 Oxygen + 6 H+ <=> 3beta-Hydroxy-4beta-methyl-5alpha-cholest-7-ene-4alpha-carboxylate + 6 Ferricytochrome b5 + 4 H2O (R10057, EC 1.14.18.9)
  ent-Kaurene + 3 [Reduced NADPH---hemoprotein reductase] + 3 Oxygen <=> Kaur-16-en-18-oic acid + 3 [Oxidized NADPH---hemoprotein reductase] + 4 H2O (R10066, EC 1.14.14.86, 1.14.13.78)
  Kaur-16-en-18-oic acid + 3 [Reduced NADPH---hemoprotein reductase] + 3 Oxygen <=> Gibberellin A12 + 3 [Oxidized NADPH---hemoprotein reductase] + 4 H2O (R10067, EC 1.14.14.107, 1.14.13.79)
  Magnesium protoporphyrin monomethyl ester + 3 NADPH + 3 H+ + 3 Oxygen <=> Divinylprotochlorophyllide + 3 NADP+ + 5 H2O (R10068, EC 1.14.13.81)
  Flavanone + 2 [Reduced NADPH---hemoprotein reductase] + 2 Oxygen <=> 3',5'-Dihydroxyflavanone + 2 [Oxidized NADPH---hemoprotein reductase] + 2 H2O (R10069, EC 1.14.14.81)
  Zeaxanthin + 4 Reduced ferredoxin + 4 H+ + 2 Oxygen <=> Violaxanthin + 4 Oxidized ferredoxin + 2 H2O (R10070, EC 1.14.15.21)
  (+)-epi-Isozizaene + 4 Reduced [2Fe-2S] ferredoxin + 4 H+ + 2 Oxygen <=> Albaflavenone + 4 Oxidized [2Fe-2S] ferredoxin + 3 H2O (R10072, EC 1.14.15.39, 1.14.13.106)
  Vetispiradiene + 2 [Reduced NADPH---hemoprotein reductase] + 2 Oxygen <=> Solavetivone + 2 [Oxidized NADPH---hemoprotein reductase] + 3 H2O (R10073, EC 1.14.14.151, 1.14.13.121)
  1,8-Cineole + [Reduced NADPH---hemoprotein reductase] + Oxygen <=> 2-exo-Hydroxy-1,8-cineole + [Oxidized NADPH---hemoprotein reductase] + H2O (R10076, EC 1.14.14.56, 1.14.13.157)
  Abietinol + [Reduced NADPH---hemoprotein reductase] + Oxygen <=> Abieta-7,13-dien-18,18-diol + [Oxidized NADPH---hemoprotein reductase] + H2O (R10077, EC 1.14.14.145, 1.14.13.109)
  Chlorophyllide + 2 Oxygen + 2 NADPH + 2 H+ <=> Chlorophyllide b + 3 H2O + 2 NADP+ (R10080, EC 1.14.13.122)
  2-Oxoglutarate + L-Arginine + Oxygen <=> Succinate + CO2 + 5-Hydroxy-L-arginine (R10081, EC 1.14.20.7)
  4-Methylaminobutyrate + Oxygen + H2O <=> Succinate semialdehyde + Methylamine + Hydrogen peroxide (R10101, EC 1.5.3.21)
  4-Methylaminobutyrate + Oxygen + H2O <=> 4-Aminobutanoate + Formaldehyde + Hydrogen peroxide (R10102, EC 1.5.3.19)
  2 L-Arginine + 3 NADH + 3 H+ + 4 Oxygen <=> 2 L-Citrulline + 2 Nitric oxide + 3 NAD+ + 4 H2O (R10106)
  L-Arginine + Oxygen + NADH + H+ <=> N(omega)-Hydroxyarginine + NAD+ + H2O (R10107)
  2 N(omega)-Hydroxyarginine + NADH + H+ + 2 Oxygen <=> 2 L-Citrulline + 2 Nitric oxide + NAD+ + 2 H2O (R10108)
  5-Nitrosalicylate + Oxygen <=> 2-Oxo-3-(5-oxofuran-2-ylidene)propanoate + Nitrite (R10109, EC 1.13.11.64)
  5-Nitrosalicylate + Oxygen <=> 4-Nitro-6-oxohepta-2,4-dienedioate (R10110, EC 1.13.11.64)
  Long-chain acyl-[acyl-carrier protein] + 2 Reduced flavodoxin + 3 Oxygen <=> Pimeloyl-[acyl-carrier protein] + n-Alkanal + 2 Oxidized flavodoxin + 3 H2O (R10123, EC 1.14.14.46)
  Pentalenolactone D + 2-Oxoglutarate + Oxygen <=> Pentalenolactone E + Succinate + CO2 + H2O (R10143, EC 1.14.11.36)
  Pentalenolactone E + 2-Oxoglutarate + Oxygen <=> Pentalenolactone F + Succinate + CO2 (R10144, EC 1.14.11.36)
  Pentalenolactone D + 2 2-Oxoglutarate + 2 Oxygen <=> Pentalenolactone F + 2 Succinate + 2 CO2 + H2O (R10145, EC 1.14.11.36)
  1-Deoxy-11-oxopentalenate + NADPH + H+ + Oxygen <=> Pentalenolactone D + NADP+ + H2O (R10154, EC 1.14.13.170)
  1-Deoxy-11-oxopentalenate + NADPH + H+ + Oxygen <=> Neopentalenolactone D + NADP+ + H2O (R10155, EC 1.14.13.171)
  1-Deoxypentalenate + 2-Oxoglutarate + Oxygen <=> 1-Deoxy-11beta-hydroxypentalenate + Succinate + CO2 (R10157, EC 1.14.11.35)
  1-Deoxypentalenate + Reduced ferredoxin + Oxygen <=> Pentalenate + Oxidized ferredoxin + H2O (R10158, EC 1.14.15.11)
  Cannabigerolate + Oxygen <=> Cannabidiolic acid + Hydrogen peroxide (R10160, EC 1.21.3.8)
  Pentalenolactone F + Oxygen + 2 Reduced ferredoxin + 2 H+ <=> Pentalenolactone + 2 Oxidized ferredoxin + 2 H2O (R10162, EC 1.14.19.8)
  Indolepyruvate + NADPH + H+ + Oxygen <=> Indole-3-acetate + NADP+ + H2O + CO2 (R10181, EC 1.14.13.168)
  2-Hydroxyethylphosphonate + Oxygen <=> Methylphosphonate + HCO3- (R10191, EC 1.13.11.73)
  Zeaxanthin + Oxygen <=> (3R)-11-cis-3-Hydroxyretinal + (3R)-all-trans-3-Hydroxyretinal (R10192, EC 1.13.11.65)
  (+)-Larreatricin + Oxygen + Reduced acceptor <=> (+)-3'-Hydroxylarreatricin + Acceptor + H2O (R10193, EC 1.14.99.47)
  Dimethyl sulfone + 2 Reduced FMN + 2 Oxygen <=> Methanesulfonic acid + Formaldehyde + 2 FMN + 2 H2O (R10203, EC 1.14.14.35)
  Methanesulfonic acid + Reduced FMN + Oxygen <=> FMN + Sulfite + H2O + Formaldehyde (R10206, EC 1.14.14.34, 1.14.14.5)
  2'-Deamino-2'-hydroxyparomamine + Oxygen <=> 2'-Deamino-2'-hydroxy-6'-dehydroparomamine + Hydrogen peroxide (R10207, EC 1.1.3.-)
  Furfural + H2O + Oxygen <=> 2-Furoate + Hydrogen peroxide (R10212)
  5-Hydroxymethyl-2-furaldehyde + H2O + Oxygen <=> 5-Hydroxymethyl-2-furoate + Hydrogen peroxide (R10216)
  Norsolorinic acid anthrone + Oxygen <=> Norsolorinic acid + H2O (R10224, EC 1.13.12.20)
  Hydroxylamine + Oxygen <=> Nitrite + H2O + H+ (R10230, EC 1.7.3.6)
  Quercetin + [Reduced NADPH---hemoprotein reductase] + Oxygen <=> Myricetin + [Oxidized NADPH---hemoprotein reductase] + H2O (R10258, EC 1.14.14.81, 1.14.13.88)
  Luteolin + [Reduced NADPH---hemoprotein reductase] + Oxygen <=> Tricetin + [Oxidized NADPH---hemoprotein reductase] + H2O (R10260, EC 1.14.14.81, 1.14.13.88)
  Kanamycin B + 2-Oxoglutarate + Oxygen <=> 2'-Dehydrokanamycin A + Succinate + Ammonia + CO2 (R10312, EC 1.14.11.37)
  11-Oxo-beta-amyrin + Oxygen + [Reduced NADPH---hemoprotein reductase] <=> 30-Hydroxy-11-oxo-beta-amyrin + [Oxidized NADPH---hemoprotein reductase] + H2O (R10313, EC 1.14.14.115, 1.14.13.173)
  30-Hydroxy-11-oxo-beta-amyrin + Oxygen + [Reduced NADPH---hemoprotein reductase] <=> Glycyrrhetaldehyde + [Oxidized NADPH---hemoprotein reductase] + 2 H2O (R10314, EC 1.14.14.115, 1.14.13.173)
  Glycyrrhetaldehyde + Oxygen + [Reduced NADPH---hemoprotein reductase] <=> Glycyrrhetinate + [Oxidized NADPH---hemoprotein reductase] + H2O (R10315, EC 1.14.14.115, 1.14.13.173)
